Pathway figure: Schematic diagram of the disturbed metabolic pathway related to ANIT and rhubarb treatment
Paper: Untargeted Metabolomics Reveals Dose-Response Characteristics for Effect of Rhubarb in a Rat Model of Cholestasis. Cong-En Zhang, et al. Front Pharmacol. 2016;7:85. PMC4814850, F7
Automatic matches of the figure's words to Homo sapiens gene names (unchecked): LOX

Caption: Schematic diagram of the disturbed metabolic pathway related to ANIT and rhubarb treatment. The pink and light blue boxes indicate metabolites significantly higher and lower in the model group than in the control group, respectively. The boxes bordered in red and blue represent metabolites that are significantly higher and lower in the Rhu4 group than in control group, respectively. Lox in the figure stands for lipoxygenase.
